L-tryptophan + glyoxylate = indole-3-pyruvate + glycine
Rhea reaction RHEA:69124

Left side:
- L-tryptophan [L-tryptophan zwitterion]: CHEBI:57912; formula C11H12N2O2, charge 0; SMILES [NH3+][C@@H](Cc1c[nH]c2ccccc12)C(=O)[O-]
- glyoxylate: CHEBI:36655; formula C2HO3, charge -1; SMILES O=CC(=O)[O-]
Right side:
- indole-3-pyruvate [3-(indol-3-yl)pyruvate]: CHEBI:17640; formula C11H8NO3, charge -1; SMILES O=C([O-])C(=O)Cc1c[nH]c2ccccc12
- glycine [glycine zwitterion]: CHEBI:57305; formula C2H5NO2, charge 0; SMILES [NH3+]CC(=O)[O-]
Reaction SMILES (left to right): [NH3+][C@@H](CC1=CNC2=C1C=CC=C2)C(=O)[O-].[H]C(=O)C(=O)[O-]>>O=C([O-])C(=O)CC1=CNC2=C1C=CC=C2.[NH3+]CC(=O)[O-]
Status: approved, chemically balanced.
Gene Ontology function: GO:0047313 aromatic-amino-acid:glyoxylate transaminase activity
Specific form of: an aromatic L-alpha-amino acid + glyoxylate = an aromatic oxo-acid + glycine (RHEA:10900)

Enzymes curated in Swiss-Prot (4 proteins, 4 organisms):
- Homo sapiens (Human): AADAT, Kynurenine/alpha-aminoadipate aminotransferase, mitochondrial (Q8N5Z0; experimental; PMID:18620547)
- Bos taurus (Bovine): AADAT, Kynurenine/alpha-aminoadipate aminotransferase, mitochondrial (Q5E9N4; by similarity)
- Mus musculus (Mouse): Aadat, Kynurenine/alpha-aminoadipate aminotransferase, mitochondrial (Q9WVM8; by similarity)
- Rattus norvegicus (Rat): Aadat, Kynurenine/alpha-aminoadipate aminotransferase, mitochondrial (Q64602; by similarity)

Literature: PMID:18620547
